Pathway figure: Forty-five years of cGMP research in Dictyostelium: understanding the regulation and function of the cGMP pathway for cell movement and chemotaxis
Paper: Forty-five years of cGMP research in Dictyostelium: understanding the regulation and function of the cGMP pathway for cell movement and chemotaxis. Peter J. M. van Haastert, et al. Mol Biol Cell. 2021 Oct 1;32(20):ar8. PMC8684759, F10

Caption: Model of the regulation of the cGMP pathway. (A) cGMP signaling pathway. Activation of cGC by cAMP in starved cells requires Gα2 and RasC/G, and activation by folate in vegetative cells requires Gα4 and RasC/G. The produced cGMP activates the cGMP-binding protein GbpC that induces myosin filament formation in the rear of the cell. The activity of sGC is regulated by multiple processes: inhibition by cAMP-stimulated and cGMP-potentiated Ca2+ increase, inhibition by parallel F-actin in the cortex, stimulation by branched F-actin in pseudopods and cGMP is degraded by a cGMP-stimulated phosphodiesterase. (B) Localization of sGC. Confocal images reveal that sGC-GFP is localized predominantly in the cytoplasm. sGC-GFP is enriched in pseudopods and at the cell boundary of the cell that is composed of the plasma membrane and the F-actin cortex. cGMP and guanylyl cyclase assays reveal that sGC in the cytoplasm is in equilibrium with association to branched F-actin in pseudopods and with association to the plasma membrane. sGC can also bind to parallel F-actin in the cortex that is formed upon cAMP stimulation. sGC associated to branched F-actin in pseudopods has increased activity. sGC associated to the membrane can be activated by Ras/Gα2; Ca2+ ions induce the dissociation of sGC from the membrane and thereby its inhibition. sGC associated to parallel F-actin in the cortex has reduced activity.
